# 5,6-Dichloro-1,3-cyclohexadiene <=> Benzene + 2 Cl-
KEGG reaction R05536

Equation:
5,6-Dichloro-1,3-cyclohexadiene <=> Benzene + 2 Cl-

Compounds:
Cl- (C00698, Cl)
Benzene (C01407, C6H6)
5,6-Dichloro-1,3-cyclohexadiene (C11352, C6H6Cl2)

Substrate-product pairs:
Benzene / 5,6-Dichloro-1,3-cyclohexadiene (RC01408)

Pathways:
Chlorocyclohexane and chlorobenzene degradation (map00361)
Microbial metabolism in diverse environments (map01120)

Comment:
incomplete reaction (unidentified electron-donor)
following after R05534
